EC 3.5.1.119: Pup amidohydrolase

Reaction catalysed:
- [prokaryotic ubiquitin-like protein]-C-terminal-L-glutamine + H2O = [prokaryotic ubiquitin-like protein]-C-terminal-L-glutamate + NH4(+)
Other names: depupylase; depupylase/deamidase; DPUP
Comments:
- The enzyme has been characterized from the bacterium Mycobacterium tuberculosis.
- It catalyzes the hydrolysis of the amido group of the C-terminal glutamine of prokaryotic ubiquitin-like protein (Pup), thus activating it for ligation to target proteins, a process catalyzed by EC 6.3.1.19.
- Deamination requires ATP as cofactor but not its hydrolysis.
- The enzyme also catalyzes the hydrolytic cleavage of the bond formed by the ligase, between an epsilon-amino group of a lysine residue of the target protein and the gamma-carboxylate of the C-terminal glutamate of the prokaryotic ubiquitin-like protein.
Class: Hydrolases (EC 3.-.-.-) > Acting on carbon-nitrogen bonds, other than peptide bonds (EC 3.5.-.-) > In linear amides (EC 3.5.1.-)
Rhea reactions: [prokaryotic ubiquitin-like protein]-C-terminal-L-glutamine + H2O = [prokaryotic ubiquitin-like protein]-C-terminal-L-glutamate + NH4(+) (RHEA:47952)
Cofactors recorded on its proteins: ATP (4)
Pathways recorded on its proteins:
- Protein degradation; proteasomal Pup-dependent pathway (4)

Swiss-Prot proteins (4 in 4 organisms):
- Mycobacterium tuberculosis (strain ATCC 25618 / H37Rv): dop (P9WNU9)
- Mycobacterium tuberculosis (strain CDC 1551 / Oshkosh): dop (P9WNU8)
- Mycolicibacterium smegmatis (strain ATCC 700084 / mc(2)155) (Mycobacterium smegmatis): dop (A0QZ49)
- Rhodococcus erythropolis (Arthrobacter picolinophilus): dop (Q53081)
